A KEGG ortholog group

Reactions catalysed
ATP + Kanosamine <=> ADP + Kanosamine 6-phosphate (R06588)

Pathways
Biosynthesis of ansamycins (map01051)
Biosynthesis of secondary metabolites (map01110)

Functional classification
Enzymes > 2. Transferases > 2.7  Transferring phosphorus-containing groups > 2.7.1  Phosphotransferases with an alcohol group as acceptor > 2.7.1.179  kanosamine kinase

Name of this ortholog: kanosamine 6-kinase
KEGG ortholog K16018
Symbol: rifN, asm22
EC: 2.7.1.179

References
Arakawa K et al. Characterization of the early stage aminoshikimate pathway in the formation of 3-amino-5-hydroxybenzoic acid: the RifN protein specifically converts kanosamine into kanosamine 6-phosphate. J Am Chem Soc 124:10644-5 (2002) doi:10.1021/ja0206339
